PLCG1
Organism: Homo sapiens

Complexes listed under this subunit:
1. PLCG1 x4 [PDB; PDB:4ey0]
2. Epo-R-PLC-gamma-TRPC2 complex: PLCG2, PLCG1, EPOR [Compleat; PMID 15329338]
3. PLC-gamma-2-Lab-Blnk complex, BCR stimulated: PLCG2, PLCG1, BLNK, LAT2 [Compleat; PMID 12514734]
4. SLP-76-PLC-gamma-1-ITK complex, alpha-TCR stimulated: PLCG1, ITK, LCP2 [CORUM, Compleat; PMID 17148460]
5. LCK-SLP76-PLC-gamma-1-LAT complex, pervanadate-activated: LAT, LCK, PLCG1, LCP2 [CORUM, Compleat; PMID 16938345]
6. Epo-R-PLC-gamma 1-IP(3)R type II-TRPC2 signaling complex: PLCG2, PLCG1, EPOR, ITPR2, ITPR1 [Compleat; PMID 15329338]